Pathway: diglucosyl-diacylglycerol biosynthesis
Organism: Staphylococcus aureus (strain NCTC 8325 / PS 47)

Class: Glycolipid metabolism

Member: UTP--glucose-1-phosphate uridylyltransferase, gene gtaB (SAOUHSC_02801), UniProt Q2G1T6, EC 2.7.7.9
  alpha-D-glucose 1-phosphate + UTP + H(+) = UDP-alpha-D-glucose + diphosphate [RHEA:19889]
  Function: Catalyzes the formation of UDP-glucose from glucose-1-phosphate and UTP (Probable). This is an intermediate step in the biosynthesis of diglucosyl-diacylglycerol (Glc2-DAG), i.e. the predominant glycolipid found in the S.aureus membrane, which is also used as a membrane anchor for lipoteichoic acid (LTA).
  Evidence for the pathway: experimental (PMID:17209021)
Member: Phosphoglucomutase, gene pgcA (SAOUHSC_02793), UniProt Q2FVC1, EC 5.4.2.2
  alpha-D-glucose 1-phosphate = alpha-D-glucose 6-phosphate [RHEA:23536]
  Cofactors: Mg(2+)
  Evidence for the pathway: experimental (PMID:17209021)
Member: Processive diacylglycerol beta-glucosyltransferase, gene ugtP (SAOUHSC_00953), UniProt Q2FZP7, EC 2.4.1.315
  a 1,2-diacyl-3-O-(beta-D-glucopyranosyl)-sn-glycerol + UDP-alpha-D-glucose = a 1,2-diacyl-3-O-(beta-D-Glc-(1->6)-beta-D-Glc)-sn-glycerol + UDP + H(+) [RHEA:39031] PMID:11344159
  a 1,2-diacyl-sn-glycerol + UDP-alpha-D-glucose = a 1,2-diacyl-3-O-(beta-D-glucopyranosyl)-sn-glycerol + UDP + H(+) [RHEA:17285] PMID:11344159
  Location: Cell membrane
  Function: Processive glucosyltransferase involved in the biosynthesis of both the bilayer- and non-bilayer-forming membrane glucolipids. Is able to successively transfer two glucosyl residues to diacylglycerol (DAG), thereby catalyzing the formation of beta-monoglucosyl-DAG (3-O-(beta-D-glucopyranosyl)-1,2-diacyl-sn-glycerol) and beta-diglucosyl-DAG (3-O-(beta-D-glucopyranosyl-beta-(1->6)-D-glucopyranosyl)-1,2-diacyl-sn-glycerol). Beta-diglucosyl-DAG is the predominant glycolipid found in Bacillales and is also used as a membrane anchor for lipoteichoic acid (LTA). UgtP can only use UDP-glucose as sugar donor.
  Evidence for the pathway: experimental (PMID:17209021)
